Candidate Homo sapiens genes, from OCR of the figure and alias matching: IL16, MYD88, TRAF2, TRADD, IL6, IL18, ICAM1, VCAM1, NLRP3, CASP1

Caption: NFκB activation in inflammatory cells. There are multiple pathways how NFκB could be activated within leukocytes; here are the major pathways which play a role during acute pancreatitis. Cytokines like IL1β or TNFα as well as DAMP signals acting via Toll-like receptors can induce the translocation of p65/p50 into the nucleus. In leukocytes the majority of inflammatory mediators are under the control of NFκB: cytokines, chemokines, adhesion molecules and components of the inflammasome pathway. Leukocyte mediated NFκB activation enhances the immune response in a very prominent manner and therefore has a different role in pancreatitis compared to NFκB activation within acinar cell.
Paper: Genetics and pathophysiology of pancreatitis. Julia Mayerle, et al. Gastroenterology. ;156(7):1951-1968.e1. PMC6903413, F5
Pathway figure: NFKB activation in inflammatory cells
